MNXR131335: maltose-6'-phosphate glucosidase

Reaction: beta-D-glucose 6-phosphate (MNXM1105856) + 2,5-dinitrophenol (MNXM34577) = 2,5-Dinitrophenyl 6-phospho-beta-D-glucoside (MNXM165644) + H2O (WATER)
Not balanced or not checked.
EC numbers: 3.2.1.122 (maltose-6'-phosphate glucosidase)

The same reaction in each source database:
- SABIO-RK 12446: H2O + 2,5-Dinitrophenyl 6-phospho-beta-D-glucoside = beta-D-Glucose 6-phosphate + 2,5-Dinitrophenol
